MNXR102020: Fatty acid intracellular transport

Reaction: (15Z)-tetracosenoyl-CoA (MNXM1103643) [side 1] = (15Z)-tetracosenoyl-CoA (MNXM1103643) [side 2]
Mass and charge balanced. Transport between compartments.
Compounds:
- (15Z)-tetracosenoyl-CoA (MNXM1103643; chebi:74128), C45H76N7O17P3S, charge -4, SMILES CCCCCCCC/C=C\CCCCCCCCCCCCCC(=O)SCCNC(=O)CCNC(=O)[C@H](O)C(C)(C)COP(=O)([O-])OP(=O)([O-])OC[C@H]1O[C@@H](N2C=NC3=C2N=CN=C3N)[C@H](O)[C@@H]1OP(=O)([O-])[O-]

The same reaction in each source database:
- BiGG NRVNCCOAtx (Fatty acid intracellular transport): Nervonyl coenzyme A [peroxisome] = Nervonyl coenzyme A [cytosol]
- VMH NRVNCCOAtx: nervonyl coenzyme A [cytosol] => nervonyl coenzyme A [peroxisome]
